BCAR1: innate immunity interactions
Curated in InnateDB. Organism: Homo sapiens.

- BCAR1 interacts with LYN (physical association). affinity chromatography technology, PMID 9581808
- BCAR1 physically interacts with BMX (physical interaction). coimmunoprecipitation, umbilical vein endothelial cell line, PMID 15207703; unspecified method, PMID 22974441
- Complex of 3 interactors (physical association). coimmunoprecipitation, kidney cell line, PMID 15673687
- PTPN1 physically interacts with BCAR1 (physical interaction). coimmunoprecipitation, T cell, peripheral blood, PMID 9407132; filter binding, PMID 9418872; pull down, PMID 8940134